N-acetylmuramate degradation in Nostoc sp. (strain PCC 7120 / SAG 25.82 / UTEX 2576)

Class: Amino-sugar metabolism

Member: N-acetylmuramic acid 6-phosphate etherase, gene murQ (alr2432), UniProt Q8YUC0, EC 4.2.1.126
  N-acetyl-D-muramate 6-phosphate + H2O = N-acetyl-D-glucosamine 6-phosphate + (R)-lactate [RHEA:26410]
  Function: Specifically catalyzes the cleavage of the D-lactyl ether substituent of MurNAc 6-phosphate, producing GlcNAc 6-phosphate and D-lactate.
  Evidence for the pathway: by sequence model
